A compound

[Properties]
* Formula: C6H6Cl2N2O4S2
* Exact mass: 303.9146
* Mol weight: 305.16

The compound described above: Dichlorphenamide
KEGG compound C07459
Also called: Diclofenamide

[Comment]
* Same as: D00518

[Cross-references]
* CAS: 120-97-8
* PubChem: 9662
* PDB-CCD: I7A[PDBj]
* NIKKAJI: J8.589H
